A drug

Properties:
* Formula: C6492H10052N1728O2026S44
* Exact mass: 146044.4373
* Mol weight: 146134.58
* Type: Peptide Monoclonal antibody
* Sequence: (Heavy chain) EVQLVESGGG LVQPGGSLRL SCAASGFTFS DYGIAWVRQA PGKGLEWVAF ISDLAYTIYY ADTVTGRFTI SRDNSKNTLY LQMNSLRAED TAVYYCARDN WDAMDYWGQG TLVTVSSAST KGPSVFPLAP SSKSTSGGTA ALGCLVKDYF PEPVTVSWNS GALTSGVHTF PAVLQSSGLY SLSSVVTVPS SSLGTQTYIC NVNHKPSNTK VDKKVEPKSC DKTHTCPPCP APELLGGPSV FLFPPKPKDT LMISRTPEVT CVVVDVSHED PEVKFNWYVD GVEVHNAKTK PREEQYNSTY RVVSVLTVLH QDWLNGKEYK CKVSNKALPA PIEKTISKAK GQPREPQVYT LPPSREEMTK NQVSLTCLVK GFYPSDIAVE WESNGQPENN YKTTPPVLDS DGSFFLYSKL TVDKSRWQQG NVFSCSVMHE ALHNHYTQKS LSLSPGK (Light chain) DIQMTQSPSS LSASVGDRVT ITCRSSQSLV HNNANTYLHW YQQKPGKAPK LLIYKVSNRF SGVPSRFSGS GSGTDFTLTI SSLQPEDFAT YYCSQNTLVP WTFGQGTKVE IKRTVAAPSV FIFPPSDEQL KSGTASVVCL LNNFYPREAK VQWKVDNALQ SGNSQESVTE QDSKDSTYSL SSTLTLSKAD YEKHKVYACE VTHQGLSSPV TKSFNRGEC (Disulfide bridge: H22-H96, H144-H200, H220-L219, H226-H'226, H229-H'229, H271-H321, H367-H425, H22'-H'96, H'144-H'200, H'220-L'219, H'261-H'321, H'367-H'425, L23-L93, L139-L199, L'23-L'93, L'139-L'199; Glycosylation site: H297, H'297)

Efficacy:
* Antiasthmatic

Name of this drug: Quilizumab (USAN/INN)
KEGG drug D10409

Comment:
* Treatment of asthma

Cross-references:
* CAS: 1228538-47-3
* PubChem: 172232502
